Reaction: 2-oxo-2H-pyran-4,6-dicarboxylate (MNXM1211) + H(+) (MNXM1) + NADPH (MNXM738702) = 4-carboxy-2-hydroxymuconate semialdehyde hemiacetal (MNXM2943) + NADP(+) (MNXM5)
Mass and charge balanced.

The same reaction in each source database:
- KEGG: 2-Hydroxy-2-hydropyrone-4,6-dicarboxylate + NADP+ <=> 2-Pyrone-4,6-dicarboxylate + NADPH + H+
- MetaCyc: 2-hydroxy-4-carboxymuconate semialdehyde hemiacetal + NADP+ => 2-pyrone-4,6-dicarboxylate + NADPH + H+
- Rhea: 4-carboxy-2-hydroxymuconate semialdehyde hemiacetal + NADP(+) = 2-oxo-2H-pyran-4,6-dicarboxylate + NADPH + H(+)
- ModelSEED: NADP + 2-Hydroxy-2-hydropyrone-4,6-dicarboxylate = NADPH + H+ + 2-Pyrone-4,6-dicarboxylate

Names: 4-carboxy-2-hydroxymuconate semialdehyde hemiacetal:NADP+ 2-oxidoreductase; 2-Hydroxy-2-hydropyrone-4,6-dicarboxylate:NADP+ 6-oxidoreductase; 2-hydroxy-4-carboxymuconate 6-semialdehyde dehydrogenase; 2-hydroxy-4-carboxymuconate semialdehyde hemiacetal dehydrogenase; 4-carboxy-2-hydroxy-cis,cis-muconate-6-semialdehyde:NADP+ oxidoreductase; 4-carboxy-2-hydroxymuconate-6-semialdehyde dehydrogenase; LigC; ProD; R04279; alpha-hydroxy-gamma-carboxymuconic epsilon-semialdehyde dehydrogenase
EC numbers: 1.1.1.312 (2-hydroxy-4-carboxymuconate semialdehyde hemiacetal dehydrogenase); 1.2.1.45 (Transferred entry: 1.1.1.312)
Source identifiers: KEGG R04279, MetaCyc 1.2.1.45-RXN, Rhea 29587, ModelSEED rxn02982
MetaNetX MNXR108783
